Pathway figure: HCaRG/COMMD5 inhibits ErbB receptor-driven renal cell carcinoma
Paper: HCaRG/COMMD5 inhibits ErbB receptor-driven renal cell carcinoma. Hiroyuki Matsuda, et al. Oncotarget. 2017 Sep 19;8(41):69559-69576. PMC5642500, F7
Automatic matches of the figure's words to Homo sapiens gene names (unchecked): PDK1, GRB2, MTOR, VHL, EGFR, ERBB3

Caption: Cancer cells overexpressing HCaRG show a more differentiated phenotype with lower cell proliferation than Neo-controls. HCaRG inhibits the phosphorylation of the proto-oncogene ErbB2 and inactivates subsequent MAPK and PI3K/AKT pathways by inducing the epigenetic gene silencing of EGFR and ErbB3 genes through their promoter methylation (Me). In addition, HCaRG facilitates programmed cell death by inducing autophagy via inactivation of AKT/mTOR pathway. As a result, tumor growth and angiogenesis of RCC are inhibited by HCaRG. The blue color indicates down-regulation or de-phosphorylation. The red color indicates up-regulation or activation.
